Left side:
- N(2)-(1-deoxy-beta-D-fructopyranos-1-yl)-L-lysine [N2-(1-deoxy-β-D-fructopyranos-1-yl)-L-lysinium(1+)]: CHEBI:228167; formula C12H25N2O7, charge 1; SMILES [NH3+]CCCC[C@H]([NH2+]C[C@@]1(O)OC[C@@H](O)[C@@H](O)[C@@H]1O)C(=O)[O-]
- O2 [dioxygen]: CHEBI:15379; formula O2, charge 0; SMILES O=O
- H2O [water]: CHEBI:15377; formula H2O, charge 0; SMILES O
Right side:
- (1-deoxy-D-fructos-1-yl)amine [(1-deoxy-D-fructos-1-yl)amine(1+)]: CHEBI:228165; formula C6H14NO5, charge 1; SMILES [NH3+]CC(=O)[C@@H](O)[C@H](O)[C@H](O)CO
- 6-amino-2-oxohexanoate [6-amino-2-oxohexanoic acid zwitterion]: CHEBI:58183; formula C6H11NO3, charge 0; SMILES [NH3+]CCCCC(=O)C(=O)[O-]
- H2O2 [hydrogen peroxide]: CHEBI:16240; formula H2O2, charge 0; SMILES OO
Reaction SMILES (left to right): [NH3+]CCCC[C@H]([NH2+]C[C@@]1(O)OC[C@@H](O)[C@@H](O)[C@@H]1O)C(=O)[O-].O=O.[H]O[H]>>[NH3+]CC(=O)[C@@H](O)[C@H](O)[C@H](O)CO.[NH3+]CCCCC(=O)C(=O)[O-].[H]OO[H]
Status: approved, chemically balanced.

Literature: PMID:7814378, PMID:8955117

These participants make up RHEA:77891: N(2)-(1-deoxy-beta-D-fructopyranos-1-yl)-L-lysine + O2 + H2O = (1-deoxy-D-fructos-1-yl)amine + 6-amino-2-oxohexanoate + H2O2
Specific form of: an N-(1-deoxy-beta-D-fructopyranos-1-yl)amine + O2 + H2O = (1-deoxy-D-fructos-1-yl)amine + an aldehyde + H2O2 (RHEA:77879)
